Organism: Bos taurus
Type: enzyme
General function: Involved in nucleic acid binding

Associated metabolites
trans-Aconitic acid

Protein: Heterogeneous nuclear ribonucleoprotein D (gene HNRPD, UniProt A5D9H5, BMDBP01760)